MNXR114851: CDP-glycerol:N-acetyl-beta-D-mannosaminyl-(1->4)-N-acetyl-alpha-D-glucosaminyl-diphospho-ditrans,octacis-undecaprenol glycerophosphotransferase

Reaction: CMP + 4-O-[(2R)-1-Glycerophospho]-N-acetyl-beta-D-mannosaminyl-(1->4)-N-acetyl-alpha-D-glucosaminyl-diphospho-ditrans,octacis-undecaprenol = N-Acetyl-beta-D-mannosaminyl-1,4-N-acetyl-D-glucosaminyldiphosphoundecaprenol + CDP-glycerol
Mass and charge balanced.
Compounds:
- CMP (MNXM1103302; chebi:60377), C9H12N3O8P, charge -2, SMILES NC1=NC(=O)N([C@@H]2O[C@H](COP(=O)([O-])[O-])[C@@H](O)[C@H]2O)C=C1
- 4-O-[(2R)-1-Glycerophospho]-N-acetyl-beta-D-mannosaminyl-(1->4)-N-acetyl-alpha-D-glucosaminyl-diphospho-ditrans,octacis-undecaprenol (MNXM166462; keggC:C21464), C74H125N2O22P3, charge 0, SMILES CC(=O)N[C@@H]1[C@H](O[C@H]2[C@H](O)[C@@H](NC(C)=O)[C@@H](OP(=O)(O)OP(=O)(O)OC/C=C(/C)CC/C=C(/C)CC/C=C(/C)CC/C=C(/C)CC/C=C(/C)CC/C=C(/C)CC/C=C(/C)CC/C=C(/C)CC/C=C(\C)CC/C=C(\C)CCC=C(C)C)O[C@@H]2CO)O[C@H](CO)[C@@H](OP(=O)(O)OC[C@H](O)CO)[C@@H]1O
- N-Acetyl-beta-D-mannosaminyl-1,4-N-acetyl-D-glucosaminyldiphosphoundecaprenol (MNXM1368941; keggC:C04881), C71H118N2O17P2, charge 0, SMILES CC(=O)N[C@@H]1[C@H](O[C@H]2[C@H](O)[C@@H](NC(C)=O)[C@@H](OP(=O)(O)OP(=O)(O)OC/C=C(/C)CC/C=C(/C)CC/C=C(/C)CC/C=C(/C)CC/C=C(/C)CC/C=C(/C)CC/C=C(/C)CC/C=C(/C)CC/C=C(\C)CC/C=C(\C)CCC=C(C)C)O[C@@H]2CO)O[C@H](CO)[C@@H](O)[C@@H]1O
- CDP-glycerol (MNXM740148; chebi:58311), C12H19N3O13P2, charge -2, SMILES NC1=NC(=O)N([C@@H]2O[C@H](COP(=O)([O-])OP(=O)([O-])OC[C@H](O)CO)[C@@H](O)[C@H]2O)C=C1
EC numbers: 2.7.8.44 (teichoic acid glycerol-phosphate primase)

The same reaction in each source database:
- KEGG R11558 (CDP-glycerol:N-acetyl-beta-D-mannosaminyl-(1->4)-N-acetyl-alpha-D-glucosaminyl-diphospho-ditrans,octacis-undecaprenol glycerophosphotransferase): CDP-glycerol + N-Acetyl-beta-D-mannosaminyl-1,4-N-acetyl-D-glucosaminyldiphosphoundecaprenol <=> CMP + 4-O-[(2R)-1-Glycerophospho]-N-acetyl-beta-D-mannosaminyl-(1->4)-N-acetyl-alpha-D-glucosaminyl-diphospho-ditrans,octacis-undecaprenol
